L-arginine dehydrogenase
Rhea reaction RHEA:47636

Enzyme classification: EC 1.4.1.25, L-arginine dehydrogenase
Equation: L-arginine + NADP(+) + H2O = 5-guanidino-2-oxopentanoate + NH4(+) + NADPH + H(+)
Left side:
- L-arginine [L-argininium(1+)]: CHEBI:32682; formula C6H15N4O2, charge 1; SMILES NC(=[NH2+])NCCC[C@H]([NH3+])C(=O)[O-]
- NADP(+) [NADP(3−)]: CHEBI:58349; formula C21H25N7O17P3, charge -3; SMILES NC(=O)c1ccc[n+]([C@@H]2O[C@H](COP(=O)([O-])OP(=O)([O-])OC[C@H]3O[C@@H](n4cnc5c(N)ncnc54)[C@H](OP(=O)([O-])[O-])[C@@H]3O)[C@@H](O)[C@H]2O)c1
- H2O [water]: CHEBI:15377; formula H2O, charge 0; SMILES O
Right side:
- 5-guanidino-2-oxopentanoate [5-guanidino-2-oxopentanoic acid zwitterion]: CHEBI:58489; formula C6H11N3O3, charge 0; SMILES NC(=[NH2+])NCCCC(=O)C(=O)[O-]
- NH4(+) [ammonium]: CHEBI:28938; formula H4N, charge 1; SMILES [NH4+]
- NADPH [NADPH(4−)]: CHEBI:57783; formula C21H26N7O17P3, charge -4; SMILES NC(=O)C1=CN([C@@H]2O[C@H](COP(=O)([O-])OP(=O)([O-])OC[C@H]3O[C@@H](n4cnc5c(N)ncnc54)[C@H](OP(=O)([O-])[O-])[C@@H]3O)[C@@H](O)[C@H]2O)C=CC1
- H(+) [hydron]: CHEBI:15378; formula H, charge 1; SMILES [H+]
Reaction SMILES (left to right): NC(=[NH2+])NCCC[C@H]([NH3+])C(=O)[O-].NC(=O)C1=CC=C[N+]([C@@H]2O[C@H](COP(=O)([O-])OP(=O)([O-])OC[C@H]3O[C@@H](N4C=NC5=C4N=CN=C5N)[C@H](OP(=O)([O-])[O-])[C@@H]3O)[C@@H](O)[C@H]2O)=C1.[H]O[H]>>NC(=[NH2+])NCCCC(=O)C(=O)[O-].[H][N+]([H])([H])[H].NC(=O)C1=CN([C@@H]2O[C@H](COP(=O)([O-])OP(=O)([O-])OC[C@H]3O[C@@H](N4C=NC5=C4N=CN=C5N)[C@H](OP(=O)([O-])[O-])[C@@H]3O)[C@@H](O)[C@H]2O)C=CC1.[H+]
Status: approved, chemically balanced.
Cross-references: MetaCyc RXN-11194; KEGG R11032
Specific form of: a secondary alkyl amine + NADP(+) + H2O = a ketone + NH4(+) + NADPH + H(+) (RHEA:74179)

Enzymes curated in Swiss-Prot (1 proteins, 1 organisms):
- Pseudomonas aeruginosa (strain ATCC 15692 / DSM 22644 / CIP 104116 / JCM 14847 / LMG 12228 / 1C / PRS 101 / PAO1): dauB, NAD(P)H-dependent anabolic L-arginine dehydrogenase DauB (Q9HXE4; experimental; PMID:19139398)

Literature: PMID:19139398, PMID:35760253
